Reaction: Lidocaine <-> Lidocaine (SABIO-RK)

Rattus norvegicus: enzyme, Slc22a1 (Q63089). Source: Electrogenic properties and substrate specificity of the polyspecific rat cation transporter rOCT1 (PMID 8955087).
  Lidocaine => Lidocaine